YybA regulon
Bacillus clausii KSM-K16, RegPrecise 3

Biological process: Polyamine homeostasis
Regulator family: MarR
Regulator locus tag: ABC3242
Regulog: YybA - Bacillales
Regulator type: Transcription factor
Regulation mode: repressor
Size: 3 genes in 2 operons
Method: comparative genomics reconstruction; positions are relative to the first gene's start codon

Regulated operons:
Operon yybA-paiA
  Sites: TTTTTATTGCAAATACAATAAAAT at -90 (score 6.8); TTTTTGTTGCATTTACAACAAAAA at -45 (score 7.2)
  yybA (ABC3242): Transcriptional regulator, MarR family
  paiA (ABC3243): N1-spermidine/spermine acetyltransferase
Operon ABC0420
  Site: TTTTTGTTGCATTTTCAACAAAAA at -79 (score 6.9)
  ABC0420: Multidrug resistance protein, efflux transporter
